phycocyanin-associated, rod
KEGG ortholog K02287
Symbol: cpcD

Pathways
  Photosynthesis - antenna proteins (map00196)
  Metabolic pathways (map01100)

Functional classification
  KEGG Orthology (KO) > Brite Hierarchies > Protein families: metabolism > Photosynthesis proteins
  Photosynthesis proteins > Antenna proteins > Phycobilisome - Cyanobacteria, Red alga [OT] > Phycocyanin (PC)

Genes in model organisms
  Synechocystis sp. PCC 6803: cpcD
